N-acetylcytidine
Mus musculus, Comparative Toxicogenomics Database, MeSH C017816

Effects on cell and tissue processes:
- [Podophyllotoxin affects pyrimidine nucleoside metabolic process] which results in increased abundance of N-acetylcytidine, in Heart (PMID 39706312)
